Relations of Homo sapiens pectin in Recon X, through Pathway Commons
These relations were computed from reaction records, so a cited paper may support only one of the underlying steps.

pectin reacts with deoxycholate [PMID 9808647, 12537466, 16925468]; glycocholate [PMID 9808647, 12537466, 16925468]; taurocholate [PMID 9808647, 12537466, 16925468].